A mathematical model (Saccharomyces cerevisiae)

188. mevalonate pyrophoshate decarboxylase: (R)-5-diphosphomevalonic acid [intracellular] + ATP [intracellular] <=> ADP [intracellular] + carbon dioxide [intracellular] + isopentenyl diphosphate [intracellular] + phosphate [intracellular]
   modifiers: (R)-5-diphosphomevalonic acid [intracellular], ADP [intracellular], ATP [intracellular], carbon dioxide [intracellular], isopentenyl diphosphate [intracellular], phosphate [intracellular]
   rate = intracellular * function_188(Keq_r_0715, Vmax_r_0715, intracellular, kmp_s_0400r_0715, kmp_s_0470r_0715, kmp_s_0850r_0715, kmp_s_1207r_0715, kms_s_0021r_0715, kms_s_0446r_0715, s_0021, s_0400, s_0446, s_0470, s_0850, s_1207)
   with Keq_r_0715 = 0.950614, Vmax_r_0715 = 0.476517, kmp_s_0400r_0715 = 1.71907, kmp_s_0470r_0715 = 1, kmp_s_0850r_0715 = 0.549, kmp_s_1207r_0715 = 0.549, kms_s_0021r_0715 = 0.549, kms_s_0446r_0715 = 1.09208
   GENE_ASSOCIATION:YNR043W
189. microsomal beta-keto-reductase: (S)-3-hydroxyhexacosanoyl-CoA [intracellular] + NADP(+) [intracellular] <=> 3-oxohexacosanoyl-CoA [intracellular] + H+ [intracellular] + NADPH [intracellular]
   modifiers: (S)-3-hydroxyhexacosanoyl-CoA [intracellular], 3-oxohexacosanoyl-CoA [intracellular], H+ [intracellular], NADP(+) [intracellular], NADPH [intracellular]
   rate = intracellular * function_189(Keq_r_0719, Vmax_r_0719, intracellular, kmp_s_0247r_0719, kmp_s_0763_br_0719, kmp_s_1096r_0719, kms_s_0046r_0719, kms_s_1091r_0719, s_0046, s_0247, s_0763_b, s_1091, s_1096)
   with Keq_r_0719 = 0.6039, Vmax_r_0719 = 3.30329, kmp_s_0247r_0719 = 0.549, kmp_s_0763_br_0719 = 0.549, kmp_s_1096r_0719 = 0.549, kms_s_0046r_0719 = 0.549, kms_s_1091r_0719 = 0.549
   GENE_ASSOCIATION:YBR159W
190. microsomal beta-keto-reductase_2: (S)-3-hydroxypalmitoyl-CoA [intracellular] + NADP(+) [intracellular] <=> 3-oxopalmitoyl-CoA [intracellular] + H+ [intracellular] + NADPH [intracellular]
   modifiers: (S)-3-hydroxypalmitoyl-CoA [intracellular], 3-oxopalmitoyl-CoA [intracellular], H+ [intracellular], NADP(+) [intracellular], NADPH [intracellular]
   rate = intracellular * function_190(Keq_r_0720, Vmax_r_0720, intracellular, kmp_s_0257r_0720, kmp_s_0763_br_0720, kmp_s_1096r_0720, kms_s_0052r_0720, kms_s_1091r_0720, s_0052, s_0257, s_0763_b, s_1091, s_1096)
   with Keq_r_0720 = 0.6039, Vmax_r_0720 = 3.30329, kmp_s_0257r_0720 = 0.549, kmp_s_0763_br_0720 = 0.549, kmp_s_1096r_0720 = 0.549, kms_s_0052r_0720 = 0.549, kms_s_1091r_0720 = 0.549
   GENE_ASSOCIATION:YBR159W
191. microsomal beta-keto-reductase_3: 3-hydroxyoctadecanoyl-CoA [intracellular] + NADP(+) [intracellular] <=> 3-oxooctadecanoyl-CoA [intracellular] + H+ [intracellular] + NADPH [intracellular]
   modifiers: 3-hydroxyoctadecanoyl-CoA [intracellular], 3-oxooctadecanoyl-CoA [intracellular], H+ [intracellular], NADP(+) [intracellular], NADPH [intracellular]
   rate = intracellular * function_191(Keq_r_0721, Vmax_r_0721, intracellular, kmp_s_0254r_0721, kmp_s_0763_br_0721, kmp_s_1096r_0721, kms_s_0234r_0721, kms_s_1091r_0721, s_0234, s_0254, s_0763_b, s_1091, s_1096)
   with Keq_r_0721 = 0.6039, Vmax_r_0721 = 3.30329, kmp_s_0254r_0721 = 0.549, kmp_s_0763_br_0721 = 0.549, kmp_s_1096r_0721 = 0.549, kms_s_0234r_0721 = 0.549, kms_s_1091r_0721 = 0.549
   GENE_ASSOCIATION:YBR159W
192. microsomal beta-keto-reductase_4: (S)-3-hydroxytetradecanoyl-CoA [intracellular] + NADP(+) [intracellular] <=> 3-oxotetradecanoyl-CoA [intracellular] + H+ [intracellular] + NADPH [intracellular]
   modifiers: (S)-3-hydroxytetradecanoyl-CoA [intracellular], 3-oxotetradecanoyl-CoA [intracellular], H+ [intracellular], NADP(+) [intracellular], NADPH [intracellular]
   rate = intracellular * function_192(Keq_r_0722, Vmax_r_0722, intracellular, kmp_s_0261r_0722, kmp_s_0763_br_0722, kmp_s_1096r_0722, kms_s_0055r_0722, kms_s_1091r_0722, s_0055, s_0261, s_0763_b, s_1091, s_1096)
   with Keq_r_0722 = 0.6039, Vmax_r_0722 = 3.30329, kmp_s_0261r_0722 = 0.549, kmp_s_0763_br_0722 = 0.549, kmp_s_1096r_0722 = 0.549, kms_s_0055r_0722 = 0.549, kms_s_1091r_0722 = 0.549
   GENE_ASSOCIATION:YBR159W
193. MIPC synthase: GDP-alpha-D-mannose [intracellular] + inositol-P-ceramide B [intracellular] <=> mannosylinositol phosphorylceramide [intracellular]
   modifiers: GDP-alpha-D-mannose [intracellular], inositol-P-ceramide B [intracellular], mannosylinositol phosphorylceramide [intracellular]
   rate = intracellular * function_193(Keq_r_0723, Vmax_r_0723, intracellular, kmp_s_1013r_0723, kms_s_0710r_0723, kms_s_0828r_0723, s_0710, s_0828, s_1013)
   with Keq_r_0723 = 2.00364, Vmax_r_0723 = 0.00127051, kmp_s_1013r_0723 = 0.549, kms_s_0710r_0723 = 0.549, kms_s_0828r_0723 = 0.549
   GENE_ASSOCIATION:(YBR036C and YPL057C)
194. myo-inositol 1-phosphatase: 1D-myo-inositol 1-phosphate [intracellular] + water [intracellular] <=> myo-inositol [intracellular] + phosphate [intracellular]
   modifiers: 1D-myo-inositol 1-phosphate [intracellular], myo-inositol [intracellular], phosphate [intracellular], water [intracellular]
   rate = intracellular * function_194(Keq_r_0725, Vmax_r_0725, intracellular, kmp_s_1020r_0725, kmp_s_1207r_0725, kms_s_0128r_0725, kms_s_1434_br_0725, s_0128, s_1020, s_1207, s_1434_b)
   with Keq_r_0725 = 1.1, Vmax_r_0725 = 0.006545, kmp_s_1020r_0725 = 0.549, kmp_s_1207r_0725 = 0.549, kms_s_0128r_0725 = 0.549, kms_s_1434_br_0725 = 0.549
   GENE_ASSOCIATION:(YDR287W or YHR046C)
195. myo-inositol-1-phosphate synthase: aldehydo-D-glucose 6-phosphate [intracellular] <=> 1D-myo-inositol 1-phosphate [intracellular]
   modifiers: 1D-myo-inositol 1-phosphate [intracellular], aldehydo-D-glucose 6-phosphate [intracellular]
   rate = intracellular * function_195(Keq_r_0726, Vmax_r_0726, intracellular, kmp_s_0128r_0726, kms_s_0410r_0726, s_0128, s_0410)
   with Keq_r_0726 = 1.1, Vmax_r_0726 = 0.004323, kmp_s_0128r_0726 = 0.549, kms_s_0410r_0726 = 0.549
   GENE_ASSOCIATION:YJL153C
196. N-acetyl-g-glutamyl-phosphate reductase: H+ [intracellular] + N-acetyl-L-gamma-glutamyl phosphate [intracellular] + NADPH [intracellular] <=> 2-acetamido-5-oxopentanoate [intracellular] + NADP(+) [intracellular] + phosphate [intracellular]
   modifiers: 2-acetamido-5-oxopentanoate [intracellular], H+ [intracellular], N-acetyl-L-gamma-glutamyl phosphate [intracellular], NADP(+) [intracellular], NADPH [intracellular], phosphate [intracellular]
   rate = intracellular * function_196(Keq_r_0728, Vmax_r_0728, intracellular, kmp_s_0149r_0728, kmp_s_1091r_0728, kmp_s_1207r_0728, kms_s_0763_br_0728, kms_s_1070r_0728, kms_s_1096r_0728, s_0149, s_0763_b, s_1070, s_1091, s_1096, s_1207)
   with Keq_r_0728 = 1.1, Vmax_r_0728 = 1.2441, kmp_s_0149r_0728 = 0.549, kmp_s_1091r_0728 = 0.549, kmp_s_1207r_0728 = 0.549, kms_s_0763_br_0728 = 0.549, kms_s_1070r_0728 = 0.549, kms_s_1096r_0728 = 0.549
   GENE_ASSOCIATION:YER069W
197. non-enzymatic reaction: 2-oxaloglutaric acid [intracellular] + H+ [intracellular] <=> 2-oxoadipic acid [intracellular] + carbon dioxide [intracellular]
   modifiers: 2-oxaloglutaric acid [intracellular], 2-oxoadipic acid [intracellular], carbon dioxide [intracellular], H+ [intracellular]
   rate = intracellular * function_197(Keq_r_0765, Vmax_r_0765, intracellular, kmp_s_0181r_0765, kmp_s_0470r_0765, kms_s_0180r_0765, kms_s_0763_br_0765, s_0180, s_0181, s_0470, s_0763_b)
   with Keq_r_0765 = 2.00364, Vmax_r_0765 = 1.0241, kmp_s_0181r_0765 = 0.549, kmp_s_0470r_0765 = 1, kms_s_0180r_0765 = 0.549, kms_s_0763_br_0765 = 0.549
   GENE_ASSOCIATION:
198. nucleoside-diphosphate kinase (ATP:CDP): ADP [intracellular] + CTP [intracellular] <=> ATP [intracellular] + CDP [intracellular]
   modifiers: ADP [intracellular], ATP [intracellular], CDP [intracellular], CTP [intracellular]
   rate = intracellular * function_198(Keq_r_0771, Vmax_r_0771, intracellular, kmp_s_0446r_0771, kmp_s_0481r_0771, kms_s_0400r_0771, kms_s_0521r_0771, s_0400, s_0446, s_0481, s_0521)
   with Keq_r_0771 = 0.698801, Vmax_r_0771 = 0.014553, kmp_s_0446r_0771 = 1.09208, kmp_s_0481r_0771 = 0.549, kms_s_0400r_0771 = 1.71907, kms_s_0521r_0771 = 0.549
   GENE_ASSOCIATION:YKL067W
199. nucleoside-diphosphate kinase (ATP:UDP): ATP [intracellular] + UDP [intracellular] <=> ADP [intracellular] + UTP [intracellular]
   modifiers: ADP [intracellular], ATP [intracellular], UDP [intracellular], UTP [intracellular]
   rate = intracellular * function_199(Keq_r_0779, Vmax_r_0779, intracellular, kmp_s_0400r_0779, kmp_s_1430r_0779, kms_s_0446r_0779, kms_s_1411r_0779, s_0400, s_0446, s_1411, s_1430)
   with Keq_r_0779 = 1.73154, Vmax_r_0779 = 7.3843, kmp_s_0400r_0779 = 1.71907, kmp_s_1430r_0779 = 0.549, kms_s_0446r_0779 = 1.09208, kms_s_1411r_0779 = 0.549
   GENE_ASSOCIATION:YKL067W
200. O-acetylhomoserine (thiol)-lyase: hydrogen sulfide [intracellular] + O-acetyl-L-homoserine [intracellular] <=> acetate [intracellular] + H+ [intracellular] + L-homocysteine [intracellular]
   modifiers: acetate [intracellular], H+ [intracellular], hydrogen sulfide [intracellular], L-homocysteine [intracellular], O-acetyl-L-homoserine [intracellular]
   rate = intracellular * function_200(Keq_r_0783, Vmax_r_0783, intracellular, kmp_s_0369r_0783, kmp_s_0763_br_0783, kmp_s_0917r_0783, kms_s_0805r_0783, kms_s_1117r_0783, s_0369, s_0763_b, s_0805, s_0917, s_1117)
   with Keq_r_0783 = 0.6039, Vmax_r_0783 = 0.624358, kmp_s_0369r_0783 = 0.549, kmp_s_0763_br_0783 = 0.549, kmp_s_0917r_0783 = 0.549, kms_s_0805r_0783 = 0.549, kms_s_1117r_0783 = 0.549
   GENE_ASSOCIATION:YLR303W
201. ornithine carbamoyltransferase: carbamoyl phosphate [intracellular] + ornithine [intracellular] <=> H+ [intracellular] + L-citrulline [intracellular] + phosphate [intracellular]
   modifiers: carbamoyl phosphate [intracellular], H+ [intracellular], L-citrulline [intracellular], ornithine [intracellular], phosphate [intracellular]
   rate = intracellular * function_201(Keq_r_0789, Vmax_r_0789, intracellular, kmp_s_0763_br_0789, kmp_s_0887r_0789, kmp_s_1207r_0789, kms_s_0469r_0789, kms_s_1151r_0789, s_0469, s_0763_b, s_0887, s_1151, s_1207)
   with Keq_r_0789 = 0.6039, Vmax_r_0789 = 0.912336, kmp_s_0763_br_0789 = 0.549, kmp_s_0887r_0789 = 0.549, kmp_s_1207r_0789 = 0.549, kms_s_0469r_0789 = 0.549, kms_s_1151r_0789 = 0.549
   GENE_ASSOCIATION:YJL088W
202. ornithine transacetylase: L-glutamate [intracellular] + N(2)-acetyl-L-ornithine [intracellular] <=> N-acetyl-L-glutamate(2-) [intracellular] + ornithine [intracellular]
   modifiers: L-glutamate [intracellular], N(2)-acetyl-L-ornithine [intracellular], N-acetyl-L-glutamate(2-) [intracellular], ornithine [intracellular]
   rate = intracellular * function_202(Keq_r_0791, Vmax_r_0791, intracellular, kmp_s_1071r_0791, kmp_s_1151r_0791, kms_s_0899r_0791, kms_s_1051r_0791, s_0899, s_1051, s_1071, s_1151)
   with Keq_r_0791 = 1.1, Vmax_r_0791 = 0.58058, kmp_s_1071r_0791 = 0.549, kmp_s_1151r_0791 = 0.549, kms_s_0899r_0791 = 0.549, kms_s_1051r_0791 = 0.549
   GENE_ASSOCIATION:YMR062C
203. orotate phosphoribosyltransferase: 5-O-phosphono-alpha-D-ribofuranosyl diphosphate [intracellular] + orotate [intracellular] <=> diphosphate [intracellular] + orotidine 5'-(dihydrogen phosphate) [intracellular]
   modifiers: 5-O-phosphono-alpha-D-ribofuranosyl diphosphate [intracellular], diphosphate [intracellular], orotate [intracellular], orotidine 5'-(dihydrogen phosphate) [intracellular]
   rate = intracellular * function_203(Keq_r_0793, Vmax_r_0793, intracellular, kmp_s_0605r_0793, kmp_s_1155r_0793, kms_s_0331r_0793, kms_s_1154r_0793, s_0331, s_0605, s_1154, s_1155)
   with Keq_r_0793 = 1.1, Vmax_r_0793 = 0.52591, kmp_s_0605r_0793 = 0.549, kmp_s_1155r_0793 = 0.549, kms_s_0331r_0793 = 0.549, kms_s_1154r_0793 = 0.549
   GENE_ASSOCIATION:(YML106W or YMR271C)
204. orotidine-5'-phosphate decarboxylase: H+ [intracellular] + orotidine 5'-(dihydrogen phosphate) [intracellular] <=> carbon dioxide [intracellular] + UMP [intracellular]
   modifiers: carbon dioxide [intracellular], H+ [intracellular], orotidine 5'-(dihydrogen phosphate) [intracellular], UMP [intracellular]
   rate = intracellular * function_204(Keq_r_0794, Vmax_r_0794, intracellular, kmp_s_0470r_0794, kmp_s_1417r_0794, kms_s_0763_br_0794, kms_s_1155r_0794, s_0470, s_0763_b, s_1155, s_1417)
   with Keq_r_0794 = 2.00364, Vmax_r_0794 = 0.52591, kmp_s_0470r_0794 = 1, kmp_s_1417r_0794 = 0.549, kms_s_0763_br_0794 = 0.549, kms_s_1155r_0794 = 0.549
   GENE_ASSOCIATION:YEL021W
205. phenylalanine transaminase: keto-phenylpyruvate [intracellular] + L-glutamate [intracellular] <=> 2-oxoglutarate [intracellular] + L-phenylalanine [intracellular]
   modifiers: 2-oxoglutarate [intracellular], keto-phenylpyruvate [intracellular], L-glutamate [intracellular], L-phenylalanine [intracellular]
   rate = intracellular * function_205(Keq_r_0825, Vmax_r_0825, intracellular, kmp_s_0185r_0825, kmp_s_0936r_0825, kms_s_0859r_0825, kms_s_0899r_0825, s_0185, s_0859, s_0899, s_0936)
   with Keq_r_0825 = 1.1, Vmax_r_0825 = 0.48895, kmp_s_0185r_0825 = 0.549, kmp_s_0936r_0825 = 0.549, kms_s_0859r_0825 = 0.549, kms_s_0899r_0825 = 0.549
   GENE_ASSOCIATION:(YGL202W or YHR137W)
206. phosphatidylethanolamine methyltransferase: phosphatidylethanolamine [intracellular] + S-adenosyl-L-methionine [intracellular] <=> H+ [intracellular] + phosphatidyl-N-methylethanolamine [intracellular] + S-adenosyl-L-homocysteine [intracellular]
   modifiers: H+ [intracellular], phosphatidyl-N-methylethanolamine [intracellular], phosphatidylethanolamine [intracellular], S-adenosyl-L-homocysteine [intracellular], S-adenosyl-L-methionine [intracellular]
   rate = intracellular * function_206(Keq_r_0831, Vmax_r_0831, intracellular, kmp_s_0763_br_0831, kmp_s_1226r_0831, kmp_s_1290r_0831, kms_s_1233r_0831, kms_s_1293r_0831, s_0763_b, s_1226, s_1233, s_1290, s_1293)
   with Keq_r_0831 = 0.6039, Vmax_r_0831 = 0.0193599, kmp_s_0763_br_0831 = 0.549, kmp_s_1226r_0831 = 0.549, kmp_s_1290r_0831 = 0.549, kms_s_1233r_0831 = 0.549, kms_s_1293r_0831 = 0.549
   GENE_ASSOCIATION:YJR073C or YGR157W
207. phosphatidylinositol synthase: CDP-diacylglycerol [intracellular] + myo-inositol [intracellular] <=> 1-phosphatidyl-1D-myo-inositol [intracellular] + CMP [intracellular] + 2 H+ [intracellular]
   modifiers: 1-phosphatidyl-1D-myo-inositol [intracellular], CDP-diacylglycerol [intracellular], CMP [intracellular], H+ [intracellular], myo-inositol [intracellular]
   rate = intracellular * function_207(Keq_r_0847, Vmax_r_0847, intracellular, kmp_s_0090r_0847, kmp_s_0511r_0847, kmp_s_0763_br_0847, kms_s_0485r_0847, kms_s_1020r_0847, s_0090, s_0485, s_0511, s_0763_b, s_1020)
   with Keq_r_0847 = 0.331541, Vmax_r_0847 = 0.010285, kmp_s_0090r_0847 = 0.549, kmp_s_0511r_0847 = 0.549, kmp_s_0763_br_0847 = 0.549, kms_s_0485r_0847 = 0.549, kms_s_1020r_0847 = 0.549
   GENE_ASSOCIATION:YPR113W
208. phosphatidylserine decarboxylase: phosphatidyl-L-serine [intracellular] <=> carbon dioxide [intracellular] + phosphatidylethanolamine [intracellular]
   modifiers: carbon dioxide [intracellular], phosphatidyl-L-serine [intracellular], phosphatidylethanolamine [intracellular]
   rate = intracellular * function_208(Keq_r_0850, Vmax_r_0850, intracellular, kmp_s_0470r_0850, kmp_s_1233r_0850, kms_s_1219r_0850, s_0470, s_1219, s_1233)
   with Keq_r_0850 = 1.1, Vmax_r_0850 = 0.0109449, kmp_s_0470r_0850 = 1, kmp_s_1233r_0850 = 0.549, kms_s_1219r_0850 = 0.549
   GENE_ASSOCIATION:YNL169C or YGR170W or YGR170W
209. phosphatidylserine synthase: CDP-diacylglycerol [intracellular] + L-serine [intracellular] <=> CMP [intracellular] + 2 H+ [intracellular] + phosphatidyl-L-serine [intracellular]
   modifiers: CDP-diacylglycerol [intracellular], CMP [intracellular], H+ [intracellular], L-serine [intracellular], phosphatidyl-L-serine [intracellular]
   rate = intracellular * function_209(Keq_r_0853, Vmax_r_0853, intracellular, kmp_s_0511r_0853, kmp_s_0763_br_0853, kmp_s_1219r_0853, kms_s_0485r_0853, kms_s_0943r_0853, s_0485, s_0511, s_0763_b, s_0943, s_1219)
   with Keq_r_0853 = 0.331541, Vmax_r_0853 = 0.0266199, kmp_s_0511r_0853 = 0.549, kmp_s_0763_br_0853 = 0.549, kmp_s_1219r_0853 = 0.549, kms_s_0485r_0853 = 0.549, kms_s_0943r_0853 = 0.549
   GENE_ASSOCIATION:YER026C
210. phosphoadenylyl-sulfate reductase (thioredoxin): 3'-phospho-5'-adenylyl sulfate [intracellular] + thioredoxin dithiol [intracellular] <=> adenosine 3',5'-bismonophosphate [intracellular] + 2 H+ [intracellular] + sulphite [intracellular] + thioredoxin disulfide [intracellular]
   modifiers: 3'-phospho-5'-adenylyl sulfate [intracellular], adenosine 3',5'-bismonophosphate [intracellular], H+ [intracellular], sulphite [intracellular], thioredoxin disulfide [intracellular], thioredoxin dithiol [intracellular]
   rate = intracellular * function_210(Keq_r_0856, Vmax_r_0856, intracellular, kmp_s_0397r_0856, kmp_s_0763_br_0856, kmp_s_1349r_0856, kmp_s_1517r_0856, kms_s_0206r_0856, kms_s_1521r_0856, s_0206, s_0397, s_0763_b, s_1349, s_1517, s_1521)
   with Keq_r_0856 = 0.182016, Vmax_r_0856 = 1.07843, kmp_s_0397r_0856 = 0.549, kmp_s_0763_br_0856 = 0.549, kmp_s_1349r_0856 = 0.549, kmp_s_1517r_0856 = 0.549, kms_s_0206r_0856 = 0.549, kms_s_1521r_0856 = 0.549
   GENE_ASSOCIATION:((YGR209C and YPR167C) or (YLR043C and YPR167C))
211. phosphofructokinase: ATP [intracellular] + D-fructose 6-phosphate [intracellular] <=> ADP [intracellular] + D-fructose 1,6-bisphosphate [intracellular] + H+ [intracellular]
   modifiers: ATP [intracellular], D-fructose 6-phosphate [intracellular], ADP [intracellular], D-fructose 1,6-bisphosphate [intracellular], H+ [intracellular]
   rate = intracellular * function_211(Vmax_r_0859, kms_s_0446r_0859, kms_s_0539r_0859, s_0446, s_0539, s_0400, s_0537, s_0763_b, Keq_r_0859, kmp_s_0400r_0859, kmp_s_0537r_0859, kmp_s_0763_br_0859, s_0446, kmI_s_0446mr_0859, intracellular)
   with Vmax_r_0859 = 84.3466, kms_s_0446r_0859 = 1.09208, kms_s_0539r_0859 = 0.104555, Keq_r_0859 = 12.2086, kmp_s_0400r_0859 = 1.71907, kmp_s_0537r_0859 = 1.34278, kmp_s_0763_br_0859 = 0.549, kmI_s_0446mr_0859 = 4, intracellular = 1
   GENE_ASSOCIATION:(YGR240C and YMR205C)
212. phosphoglucomutase: aldehydo-D-glucose 6-phosphate [intracellular] <=> D-glucose 1-phosphate [intracellular]
   modifiers: aldehydo-D-glucose 6-phosphate [intracellular], D-glucose 1-phosphate [intracellular]
   rate = intracellular * function_212(Keq_r_0861, Vmax_r_0861, intracellular, kmp_s_0549r_0861, kms_s_0410r_0861, s_0410, s_0549)
   with Keq_r_0861 = 1.1, Vmax_r_0861 = 3.0723, kmp_s_0549r_0861 = 0.549, kms_s_0410r_0861 = 0.549
   GENE_ASSOCIATION:(YKL127W or YMR105C)
213. phosphoglycerate kinase: 3-phospho-D-glyceroyl dihydrogen phosphate [intracellular] + ADP [intracellular] <=> 3-phospho-D-glyceric acid [intracellular] + ATP [intracellular]
   modifiers: ATP [intracellular], 3-phospho-D-glyceroyl dihydrogen phosphate [intracellular], ADP [intracellular], 3-phospho-D-glyceric acid [intracellular]
   rate = intracellular * function_213(Vmax_r_0865, kms_s_0265r_0865, kms_s_0400r_0865, s_0265, s_0400, s_0264, s_0446, Keq_r_0865, kmp_s_0264r_0865, kmp_s_0446r_0865, s_0446, kmI_s_0446mr_0865, intracellular)
   with Vmax_r_0865 = 136.563, kms_s_0265r_0865 = 0.000108759, kms_s_0400r_0865 = 1.71907, Keq_r_0865 = 2334.85, kmp_s_0264r_0865 = 0.363388, kmp_s_0446r_0865 = 1.09208, kmI_s_0446mr_0865 = 0.525, intracellular = 1
   GENE_ASSOCIATION:YCR012W
214. phosphoglycerate mutase: 3-phospho-D-glyceric acid [intracellular] <=> 2-phospho-D-glyceric acid [intracellular]
   modifiers: 2-phospho-D-glyceric acid [intracellular], 3-phospho-D-glyceric acid [intracellular]
   rate = intracellular * function_214(Vmax_r_0866, kms_s_0264r_0866, s_0264, s_0193, Keq_r_0866, kmp_s_0193r_0866, s_0193, kmI_s_0193mr_0866, intracellular)
   with Vmax_r_0866 = 5.1151, kms_s_0264r_0866 = 0.363388, Keq_r_0866 = 6.7, kmp_s_0193r_0866 = 0.0515066, kmI_s_0193mr_0866 = 0.8
   GENE_ASSOCIATION:YKL152C
215. phospholipid methyltransferase: phosphatidyl-N,N-dimethylethanolamine [intracellular] + S-adenosyl-L-methionine [intracellular] <=> phosphatidylcholine [intracellular] + S-adenosyl-L-homocysteine [intracellular]
   modifiers: phosphatidyl-N,N-dimethylethanolamine [intracellular], phosphatidylcholine [intracellular], S-adenosyl-L-homocysteine [intracellular], S-adenosyl-L-methionine [intracellular]
   rate = intracellular * function_215(Keq_r_0873, Vmax_r_0873, intracellular, kmp_s_1228r_0873, kmp_s_1290r_0873, kms_s_1225r_0873, kms_s_1293r_0873, s_1225, s_1228, s_1290, s_1293)
   with Keq_r_0873 = 1.1, Vmax_r_0873 = 0.01232, kmp_s_1228r_0873 = 0.549, kmp_s_1290r_0873 = 0.549, kms_s_1225r_0873 = 0.549, kms_s_1293r_0873 = 0.549
   GENE_ASSOCIATION:YJR073C
216. phospholipid methyltransferase_2: phosphatidyl-N-methylethanolamine [intracellular] + S-adenosyl-L-methionine [intracellular] <=> H+ [intracellular] + phosphatidyl-N,N-dimethylethanolamine [intracellular] + S-adenosyl-L-homocysteine [intracellular]
   modifiers: H+ [intracellular], phosphatidyl-N,N-dimethylethanolamine [intracellular], phosphatidyl-N-methylethanolamine [intracellular], S-adenosyl-L-homocysteine [intracellular], S-adenosyl-L-methionine [intracellular]
   rate = intracellular * function_216(Keq_r_0874, Vmax_r_0874, intracellular, kmp_s_0763_br_0874, kmp_s_1225r_0874, kmp_s_1290r_0874, kms_s_1226r_0874, kms_s_1293r_0874, s_0763_b, s_1225, s_1226, s_1290, s_1293)
   with Keq_r_0874 = 0.6039, Vmax_r_0874 = 0.0193599, kmp_s_0763_br_0874 = 0.549, kmp_s_1225r_0874 = 0.549, kmp_s_1290r_0874 = 0.549, kms_s_1226r_0874 = 0.549, kms_s_1293r_0874 = 0.549
   GENE_ASSOCIATION:YJR073C
217. phosphomannomutase: D-mannose 6-phosphate [intracellular] <=> D-mannose 1-phosphate [intracellular]
   modifiers: D-mannose 1-phosphate [intracellular], D-mannose 6-phosphate [intracellular]
   rate = intracellular * function_217(Keq_r_0875, Vmax_r_0875, intracellular, kmp_s_0553r_0875, kms_s_0554r_0875, s_0553, s_0554)
   with Keq_r_0875 = 1.1, Vmax_r_0875 = 1.5048, kmp_s_0553r_0875 = 0.549, kms_s_0554r_0875 = 0.549
   GENE_ASSOCIATION:YFL045C
218. phosphomevalonate kinase: (R)-5-phosphomevalonic acid [intracellular] + ATP [intracellular] <=> (R)-5-diphosphomevalonic acid [intracellular] + ADP [intracellular]
   modifiers: (R)-5-diphosphomevalonic acid [intracellular], (R)-5-phosphomevalonic acid [intracellular], ADP [intracellular], ATP [intracellular]
   rate = intracellular * function_218(Keq_r_0877, Vmax_r_0877, intracellular, kmp_s_0021r_0877, kmp_s_0400r_0877, kms_s_0022r_0877, kms_s_0446r_0877, s_0021, s_0022, s_0400, s_0446)
   with Keq_r_0877 = 1.73154, Vmax_r_0877 = 0.17556, kmp_s_0021r_0877 = 0.549, kmp_s_0400r_0877 = 1.71907, kms_s_0022r_0877 = 0.549, kms_s_0446r_0877 = 1.09208
   GENE_ASSOCIATION:YMR220W
219. phosphoribosyl-AMP cyclohydrolase: 1-(5-phosphoribosyl)-5'-AMP [intracellular] + water [intracellular] <=> 1-(5-phospho-D-ribosyl)-5-[(5-phospho-D-ribosylamino)methylideneamino]imidazole-4-carboxamide [intracellular]
   modifiers: 1-(5-phospho-D-ribosyl)-5-[(5-phospho-D-ribosylamino)methylideneamino]imidazole-4-carboxamide [intracellular], 1-(5-phosphoribosyl)-5'-AMP [intracellular], water [intracellular]
   rate = intracellular * function_219(Keq_r_0881, Vmax_r_0881, intracellular, kmp_s_0079r_0881, kms_s_0080r_0881, kms_s_1434_br_0881, s_0079, s_0080, s_1434_b)
   with Keq_r_0881 = 2.00364, Vmax_r_0881 = 0.229351, kmp_s_0079r_0881 = 0.549, kms_s_0080r_0881 = 0.549, kms_s_1434_br_0881 = 0.549
   GENE_ASSOCIATION:YCL030C
220. phosphoribosyl-ATP pyrophosphatase: 5-phosphoribosyl-ATP [intracellular] + water [intracellular] <=> 1-(5-phosphoribosyl)-5'-AMP [intracellular] + diphosphate [intracellular] + H+ [intracellular]
   modifiers: 1-(5-phosphoribosyl)-5'-AMP [intracellular], 5-phosphoribosyl-ATP [intracellular], diphosphate [intracellular], H+ [intracellular], water [intracellular]
   rate = intracellular * function_220(Keq_r_0882, Vmax_r_0882, intracellular, kmp_s_0080r_0882, kmp_s_0605r_0882, kmp_s_0763_br_0882, kms_s_0334r_0882, kms_s_1434_br_0882, s_0080, s_0334, s_0605, s_0763_b, s_1434_b)
   with Keq_r_0882 = 0.6039, Vmax_r_0882 = 0.504568, kmp_s_0080r_0882 = 0.549, kmp_s_0605r_0882 = 0.549, kmp_s_0763_br_0882 = 0.549, kms_s_0334r_0882 = 0.549, kms_s_1434_br_0882 = 0.549
   GENE_ASSOCIATION:YCL030C
221. phosphoribosylaminoimidazole carboxylase: 5-amino-1-(5-phospho-D-ribosyl)imidazole [intracellular] + carbon dioxide [intracellular] <=> 5-amino-1-(5-phospho-D-ribosyl)imidazole-4-carboxylic acid [intracellular] + H+ [intracellular]
   modifiers: 5-amino-1-(5-phospho-D-ribosyl)imidazole [intracellular], 5-amino-1-(5-phospho-D-ribosyl)imidazole-4-carboxylic acid [intracellular], carbon dioxide [intracellular], H+ [intracellular]
   rate = intracellular * function_221(Keq_r_0883, Vmax_r_0883, intracellular, kmp_s_0318r_0883, kmp_s_0763_br_0883, kms_s_0316r_0883, kms_s_0470r_0883, s_0316, s_0318, s_0470, s_0763_b)
   with Keq_r_0883 = 0.6039, Vmax_r_0883 = 0.46739, kmp_s_0318r_0883 = 0.549, kmp_s_0763_br_0883 = 0.549, kms_s_0316r_0883 = 0.549, kms_s_0470r_0883 = 1
   GENE_ASSOCIATION:YOR128C
222. phosphoribosylaminoimidazole synthase: 2-formamido-N(1)-(5-phospho-D-ribosyl)acetamidine [intracellular] + ATP [intracellular] <=> 5-amino-1-(5-phospho-D-ribosyl)imidazole [intracellular] + ADP [intracellular] + 2 H+ [intracellular] + phosphate [intracellular]
   modifiers: 2-formamido-N(1)-(5-phospho-D-ribosyl)acetamidine [intracellular], 5-amino-1-(5-phospho-D-ribosyl)imidazole [intracellular], ADP [intracellular], ATP [intracellular], H+ [intracellular], phosphate [intracellular]
   rate = intracellular * function_222(Keq_r_0884, Vmax_r_0884, intracellular, kmp_s_0316r_0884, kmp_s_0400r_0884, kmp_s_0763_br_0884, kmp_s_1207r_0884, kms_s_0158r_0884, kms_s_0446r_0884, s_0158, s_0316, s_0400, s_0446, s_0763_b, s_1207)
   with Keq_r_0884 = 0.286516, Vmax_r_0884 = 1.26862, kmp_s_0316r_0884 = 0.549, kmp_s_0400r_0884 = 1.71907, kmp_s_0763_br_0884 = 0.549, kmp_s_1207r_0884 = 0.549, kms_s_0158r_0884 = 0.549, kms_s_0446r_0884 = 1.09208
   GENE_ASSOCIATION:YGL234W
223. phosphoribosylaminoimidazolecarboxamide formyltransferase: 10-formyltetrahydrofolic acid [intracellular] + 5-amino-1-(5-phospho-D-ribosyl)imidazole-4-carboxamide [intracellular] <=> 5,6,7,8-tetrahydrofolic acid [intracellular] + 5-formamido-1-(5-phospho-D-ribosyl)imidazole-4-carboxamide [intracellular]
   modifiers: 10-formyltetrahydrofolic acid [intracellular], 5,6,7,8-tetrahydrofolic acid [intracellular], 5-amino-1-(5-phospho-D-ribosyl)imidazole-4-carboxamide [intracellular], 5-formamido-1-(5-phospho-D-ribosyl)imidazole-4-carboxamide [intracellular]
   rate = intracellular * function_223(Keq_r_0885, Vmax_r_0885, intracellular, kmp_s_0309r_0885, kmp_s_0325r_0885, kms_s_0122r_0885, kms_s_0317r_0885, s_0122, s_0309, s_0317, s_0325)
   with Keq_r_0885 = 1.1, Vmax_r_0885 = 0.7854, kmp_s_0309r_0885 = 0.549, kmp_s_0325r_0885 = 0.549, kms_s_0122r_0885 = 0.549, kms_s_0317r_0885 = 0.549
   GENE_ASSOCIATION:(YLR028C or YMR120C)
224. phosphoribosylaminoimidazolesuccinocarboxamide synthase: 5-amino-1-(5-phospho-D-ribosyl)imidazole-4-carboxylic acid [intracellular] + ATP [intracellular] + L-aspartate [intracellular] <=> (2S)-2-[5-amino-1-(5-phospho-beta-D-ribosyl)imidazole-4-carboxamido]succinic acid [intracellular] + ADP [intracellular] + H+ [intracellular] + phosphate [intracellular]
   modifiers: (2S)-2-[5-amino-1-(5-phospho-beta-D-ribosyl)imidazole-4-carboxamido]succinic acid [intracellular], 5-amino-1-(5-phospho-D-ribosyl)imidazole-4-carboxylic acid [intracellular], ADP [intracellular], ATP [intracellular], H+ [intracellular], L-aspartate [intracellular], phosphate [intracellular]
   rate = intracellular * function_224(Keq_r_0886, Vmax_r_0886, intracellular, kmp_s_0009r_0886, kmp_s_0400r_0886, kmp_s_0763_br_0886, kmp_s_1207r_0886, kms_s_0318r_0886, kms_s_0446r_0886, kms_s_0881r_0886, s_0009, s_0318, s_0400, s_0446, s_0763_b, s_0881, s_1207)
   with Keq_r_0886 = 0.950614, Vmax_r_0886 = 1.53571, kmp_s_0009r_0886 = 0.549, kmp_s_0400r_0886 = 1.71907, kmp_s_0763_br_0886 = 0.549, kmp_s_1207r_0886 = 0.549, kms_s_0318r_0886 = 0.549, kms_s_0446r_0886 = 1.09208, kms_s_0881r_0886 = 0.549
   GENE_ASSOCIATION:YAR015W
225. phosphoribosylanthranilate isomerase: N-(5-phospho-beta-D-ribosyl)anthranilate [intracellular] <=> 1-(2-carboxyphenylamino)-1-deoxy-D-ribulose 5-phosphate [intracellular]
   modifiers: 1-(2-carboxyphenylamino)-1-deoxy-D-ribulose 5-phosphate [intracellular], N-(5-phospho-beta-D-ribosyl)anthranilate [intracellular]
   rate = intracellular * function_225(Keq_r_0887, Vmax_r_0887, intracellular, kmp_s_0078r_0887, kms_s_1066r_0887, s_0078, s_1066)
   with Keq_r_0887 = 1.1, Vmax_r_0887 = 0.05115, kmp_s_0078r_0887 = 0.549, kms_s_1066r_0887 = 0.549
   GENE_ASSOCIATION:YDR007W

This is Stanford2013 - Kinetic model of yeast metabolic network (regulation) (BioModels BIOMD0000000497).

Organism: Saccharomyces cerevisiae
Publication: PMID 24324546
Annotated as: GO:0008152, GO:1901576

Stanford2013 - Kinetic model of yeast metabolic network (standard)
Large-scale model construction based on a logical layering of data such as reaction fluxes, metabolite concentrations, and kinetic constants. This model is built with regulatory information.
This model is described in the article:
Systematic construction of kinetic models from genome-scale metabolic networks.
Stanford NJ, Lubitz T, Smallbone K, Klipp E, Mendes P, Liebermeister W.
PLoS ONE 2013; 8(11): e79195
Abstract:
The quantitative effects of environmental and genetic perturbations on metabolism can be studied in silico using kinetic models. We present a strategy for large-scale model construction based on a logical layering of data such as reaction fluxes, metabolite concentrations, and kinetic constants. The resulting models contain realistic standard rate laws and plausible parameters, adhere to the laws of thermodynamics, and reproduce a predefined steady state. These features have not been simultaneously achieved by previous workflows. We demonstrate the advantages and limitations of the workflow by translating the yeast consensus metabolic network into a kinetic model. Despite crudely selected data, the model shows realistic control behaviour, a stable dynamic, and realistic response to perturbations in extracellular glucose concentrations. The paper concludes by outlining how new data can continuously be fed into the workflow and how iterative model building can assist in directing experiments. (part 7 of 14)